Organism: Pichia angusta (Yeast) (Hansenula polymorpha)

Sub-pathway: GDP-alpha-D-mannose from alpha-D-mannose 1-phosphate (GTP route)
Step 1 of 1: Mannose-1-phosphate guanyltransferase, gene MPG1, UniProt Q9P8N0, EC 2.7.7.13
  alpha-D-mannose 1-phosphate + GTP + H(+) = GDP-alpha-D-mannose + diphosphate [RHEA:15229]
  Location: Cytoplasm

Pathway: GDP-alpha-D-mannose biosynthesis (nucleotide-sugar biosynthesis) in Pichia angusta (Yeast) (Hansenula polymorpha).
